XMP biosynthesis via de novo pathway in Cricetulus griseus (Chinese hamster) (Cricetulus barabensis griseus)

Class: Purine metabolism

Sub-pathway: XMP from IMP
Step 1 of 1: Inosine-5'-monophosphate dehydrogenase 2, gene IMPDH2, UniProt P12269, EC 1.1.1.205
  IMP + NAD(+) + H2O = XMP + NADH + H(+) [RHEA:11708]
  Cofactors: K(+)
  Regulation: Mycophenolic acid (MPA) is a non-competitive inhibitor that prevents formation of the closed enzyme conformation by binding to the same site as the amobile flap. In contrast, mizoribine monophosphate (MZP) is a competitive inhibitor that induces the closed conformation. MPA is a potent inhibitor of mammalian IMPDHs but a poor inhibitor of the bacterial enzymes. MZP is a more potent inhibitor of bacterial IMPDH.
  Location: Cytoplasm. Nucleus. Cytoplasm, cytosol
  Evidence for the pathway: by similarity
